Alanine, aspartate and glutamate metabolism - Homo sapiens (human)
KEGG pathway hsa00250
Organism: Homo sapiens (human) (Eukaryotes > Animals > Mammals > Primates)
Class: Metabolism > Amino acid metabolism

[GABA (gamma-Aminobutyrate) shunt (module M00027, complete in this genome)]
1. L-Glutamate => 4-Aminobutanoate. L-Glutamate <=> 4-Aminobutanoate + CO2 (R00261, EC 4.1.1.15). Catalysed by glutamate decarboxylase: GAD1 (2571), GAD2 (2572).
2. 4-Aminobutanoate <=> Succinate semialdehyde. 4-Aminobutanoate + 2-Oxoglutarate <=> Succinate semialdehyde + L-Glutamate (R01648, EC 2.6.1.19). Catalysed by 4-aminobutyrate aminotransferase / (S)-3-amino-2-methylpropionate transaminase: ABAT (18).
3. Succinate semialdehyde => Succinate. Succinate semialdehyde + NAD+ + H2O <=> Succinate + NADH + H+ (R00713, EC 1.2.1.24). Catalysed by succinate-semialdehyde dehydrogenase: ALDH5A1 (7915).

[Further reactions]
- L-Glutamate <=> Ammonia + 2-Oxoglutarate. L-Glutamate + NAD+ + H2O <=> 2-Oxoglutarate + Ammonia + NADH + H+ (R00243, EC 1.4.1.3). Catalysed by glutamate dehydrogenase (NAD(P)+): GLUD1 (2746), GLUD2 (2747).
- L-Glutamate <=> Ammonia + 2-Oxoglutarate. L-Glutamate + NADP+ + H2O <=> 2-Oxoglutarate + Ammonia + NADPH + H+ (R00248, EC 1.4.1.3). Catalysed by glutamate dehydrogenase (NAD(P)+): GLUD1, GLUD2.
- L-Glutamate => L-Glutamine. ATP + L-Glutamate + Ammonia <=> ADP + Orthophosphate + L-Glutamine (R00253, EC 6.3.1.2). Catalysed by glutamine synthetase: GLUL (2752).
- L-Glutamine => Ammonia + L-Glutamate. L-Glutamine + H2O <=> L-Glutamate + Ammonia (R00256, EC 3.5.1.2, 6.3.5.5). Catalysed by glutaminase: GLS2 (27165), GLS (2744); carbamoyl-phosphate synthase / aspartate carbamoyltransferase / dihydroorotase: CAD (790).
- Ammonia => Carbamoyl phosphate. 2 ATP + Ammonia + CO2 + H2O <=> 2 ADP + Orthophosphate + Carbamoyl phosphate (R00149, EC 6.3.4.16). Catalysed by carbamoyl-phosphate synthase (ammonia): CPS1 (1373).
- L-Glutamine => Carbamoyl phosphate. 2 ATP + L-Glutamine + HCO3- + H2O <=> 2 ADP + Orthophosphate + L-Glutamate + Carbamoyl phosphate (R00575, EC 6.3.5.5). Catalysed by carbamoyl-phosphate synthase / aspartate carbamoyltransferase / dihydroorotase: CAD.
- 2-Oxoglutaramate => 2-Oxoglutarate. 2-Oxoglutaramate + H2O <=> 2-Oxoglutarate + Ammonia (R00269, EC 3.5.1.3). Catalysed by omega-amidase: NIT2 (56954).
- L-Glutamine => D-Glucosamine 6-phosphate. L-Glutamine + D-Fructose 6-phosphate <=> L-Glutamate + D-Glucosamine 6-phosphate (R00768, EC 2.6.1.16). Catalysed by glutamine---fructose-6-phosphate transaminase (isomerizing): GFPT1 (2673), GFPT2 (9945).
- L-Glutamine => 5-Phosphoribosylamine. 5-Phosphoribosylamine + Diphosphate + L-Glutamate <=> L-Glutamine + 5-Phospho-alpha-D-ribose 1-diphosphate + H2O (R01072, EC 2.4.2.14). Catalysed by amidophosphoribosyltransferase: PPAT (5471).
- (S)-1-Pyrroline-5-carboxylate <=> L-Glutamate. (S)-1-Pyrroline-5-carboxylate + NAD+ + 2 H2O <=> L-Glutamate + NADH + H+ (R00707, EC 1.2.1.88). Catalysed by 1-pyrroline-5-carboxylate dehydrogenase: ALDH4A1 (8659).
- (S)-1-Pyrroline-5-carboxylate <=> L-Glutamate. (S)-1-Pyrroline-5-carboxylate + NADP+ + 2 H2O <=> L-Glutamate + NADPH + H+ (R00708, EC 1.2.1.88). Catalysed by 1-pyrroline-5-carboxylate dehydrogenase: ALDH4A1.
- Citrate => beta-Citryl-L-glutamate. ATP + Citrate + L-Glutamate <=> ADP + Orthophosphate + beta-Citryl-L-glutamate (R10677, EC 6.3.1.17). Catalysed by beta-citrylglutamate/N-acetylaspartylglutamate synthase: RIMKLB (57494).
- L-Alanine <=> Pyruvate. L-Alanine + 2-Oxoglutarate <=> Pyruvate + L-Glutamate (R00258, EC 2.6.1.2). Catalysed by alanine transaminase: GPT (2875), GPT2 (84706).
- L-Alanine => Pyruvate. L-Alanine + Glyoxylate <=> Pyruvate + Glycine (R00369, EC 2.6.1.44). Catalysed by alanine-glyoxylate transaminase / (R)-3-amino-2-methylpropionate-pyruvate transaminase: AGXT2 (64902); alanine-glyoxylate transaminase / serine-glyoxylate transaminase / serine-pyruvate transaminase: AGXT (189).
- 2-Oxosuccinamate => Oxaloacetate. 2-Oxosuccinamate + H2O <=> Oxaloacetate + Ammonia (R00348, EC 3.5.1.3). Catalysed by omega-amidase: NIT2.
- L-Aspartate <=> Oxaloacetate. L-Aspartate + 2-Oxoglutarate <=> Oxaloacetate + L-Glutamate (R00355, EC 2.6.1.1). Catalysed by aspartate aminotransferase, cytoplasmic: GOT1L1 (137362), GOT1 (2805); aspartate aminotransferase, mitochondrial: GOT2 (2806).
- L-Aspartate => Oxaloacetate. L-Aspartate + H2O + Oxygen <=> Oxaloacetate + Ammonia + Hydrogen peroxide (R00357, EC 1.4.3.2). Catalysed by L-amino-acid oxidase: IL4I1 (259307).
- D-Aspartate => Oxaloacetate. D-Aspartate + H2O + Oxygen <=> Oxaloacetate + Ammonia + Hydrogen peroxide (R00359, EC 1.4.3.1). Catalysed by D-aspartate oxidase: DDO (8528).
- L-Asparagine => L-Aspartate. L-Asparagine + H2O <=> L-Aspartate + Ammonia (R00485, EC 3.5.1.1). Catalysed by L-asparaginase / beta-aspartyl-peptidase: ASRGL1 (80150).
- L-Aspartate => N-Acetyl-L-aspartate. Acetyl-CoA + L-Aspartate <=> CoA + N-Acetyl-L-aspartate (R00487, EC 2.3.1.17). Catalysed by aspartate N-acetyltransferase: ASPNAT (339983).
- N-Acetyl-L-aspartate => L-Aspartate. N-Acetyl-L-aspartate + H2O <=> Acetate + L-Aspartate (R00488, EC 3.5.1.15). Catalysed by aspartoacylase: ASPA (443).
- L-Aspartate <=> L-Asparagine. ATP + L-Aspartate + L-Glutamine + H2O <=> AMP + Diphosphate + L-Asparagine + L-Glutamate (R00578, EC 6.3.5.4). Catalysed by asparagine synthase (glutamine-hydrolysing): ASNS (440).
- L-Aspartate => N6-(1,2-Dicarboxyethyl)-AMP. GTP + IMP + L-Aspartate <=> GDP + Orthophosphate + N6-(1,2-Dicarboxyethyl)-AMP (R01135, EC 6.3.4.4). Catalysed by adenylosuccinate synthase: ADSS1 (122622), ADSS2 (159).
- N6-(1,2-Dicarboxyethyl)-AMP => Fumarate. N6-(1,2-Dicarboxyethyl)-AMP <=> Fumarate + AMP (R01083, EC 4.3.2.2). Catalysed by adenylosuccinate lyase: ADSL (158).
- L-Aspartate => N-Carbamoyl-L-aspartate. Carbamoyl phosphate + L-Aspartate <=> Orthophosphate + N-Carbamoyl-L-aspartate (R01397, EC 2.1.3.2). Catalysed by carbamoyl-phosphate synthase / aspartate carbamoyltransferase / dihydroorotase: CAD.
- L-Aspartate => N-(L-Arginino)succinate. ATP + L-Citrulline + L-Aspartate <=> AMP + Diphosphate + N-(L-Arginino)succinate (R01954, EC 6.3.4.5). Catalysed by argininosuccinate synthase: ASS1 (445).
- N-(L-Arginino)succinate => Fumarate. N-(L-Arginino)succinate <=> Fumarate + L-Arginine (R01086, EC 4.3.2.1). Catalysed by argininosuccinate lyase: ASL (435).
- N-Acetyl-L-aspartate => N-Acetylaspartylglutamate. ATP + N-Acetyl-L-aspartate + L-Glutamate <=> ADP + Orthophosphate + N-Acetylaspartylglutamate (R10678, EC 6.3.2.41, 6.3.2.42). Catalysed by beta-citrylglutamate/N-acetylaspartylglutamate synthase: RIMKLB; N-acetylaspartylglutamate/N-acetylaspartylglutamylglutamate synthase: RIMKLA (284716).
- N-Acetylaspartylglutamate => N-Acetyl-L-aspartate. N-Acetylaspartylglutamate + H2O <=> N-Acetyl-L-aspartate + L-Glutamate (R10687, EC 3.4.17.21). Catalysed by glutamate carboxypeptidase II (folate hydrolase 1): FOLH1 (2346).
- N-Acetylaspartylglutamate => N-Acetylaspartylglutamylglutamate. ATP + N-Acetylaspartylglutamate + L-Glutamate <=> ADP + Orthophosphate + N-Acetylaspartylglutamylglutamate (R10693, EC 6.3.2.42). Catalysed by N-acetylaspartylglutamate/N-acetylaspartylglutamylglutamate synthase: RIMKLA.
- N-Acetylaspartylglutamylglutamate => N-Acetylaspartylglutamate. N-Acetylaspartylglutamylglutamate + H2O <=> N-Acetylaspartylglutamate + L-Glutamate (R10688, EC 3.4.17.21). Catalysed by glutamate carboxypeptidase II (folate hydrolase 1): FOLH1.

[Compounds on the reference map, across all species]
Ammonia; Pyruvate; L-Glutamate; 2-Oxoglutarate; Oxaloacetate; L-Alanine; Succinate; L-Aspartate; L-Glutamine; Fumarate; L-Asparagine; Citrate; Carbamoyl phosphate; Succinate semialdehyde; 4-Aminobutanoate; D-Glucosamine 6-phosphate; D-Aspartate; N-Carbamoyl-L-aspartate; 2-Oxoglutaramate; N-Acetyl-L-aspartate; 2-Oxosuccinamate; 5-Phosphoribosylamine; N-(L-Arginino)succinate; N6-(1,2-Dicarboxyethyl)-AMP; (S)-1-Pyrroline-5-carboxylate; N-Acetylaspartylglutamate; beta-Citryl-L-glutamate; N-Acetylaspartylglutamylglutamate

[Modules complete in this genome]
- GABA (gamma-Aminobutyrate) shunt (M00027)

[Drugs]
- Carglumic acid (JAN/USAN/INN)

[Related pathways]
- Glycolysis / Gluconeogenesis; Citrate cycle (TCA cycle); Arginine biosynthesis; Purine metabolism; Pyrimidine metabolism; Glycine, serine and threonine metabolism; Arginine and proline metabolism; Histidine metabolism; beta-Alanine metabolism; D-Amino acid metabolism; Glutathione metabolism; Amino sugar and nucleotide sugar metabolism; Pyruvate metabolism; Glyoxylate and dicarboxylate metabolism; Butanoate metabolism; C5-Branched dibasic acid metabolism; Nicotinate and nicotinamide metabolism; Pantothenate and CoA biosynthesis; Porphyrin metabolism; Nitrogen metabolism

[References]
- Nishizuka Y et al. [Cellular Functions and Metabolic Maps] (In Japanese) Tokyo Kagaku Dojin (1997)
- Wu G. Intestinal mucosal amino acid catabolism. J Nutr 128:1249-52 (1998) PMID:9687539
